Organism: Homo sapiens
Assembly: Heterodimer

Components:
- BACH1 (Transcription regulator protein BACH1, UniProt O14867), 1 copy
- DDIT3 (DNA damage-inducible transcript 3 protein, UniProt P35638), 1 copy

Evidence: physical interaction evidence used in manual assertion (ECO:0000353); intact:EBI-26590460
References: PMID 23661758, PMID 28186491, PMID 33809182

Complex: bZIP transcription factor complex, BACH1-DDIT3
Complex Portal accession: CPX-2496
Also called: CHOP-C/BACH1 transcription factor complex

Transcription factor complex which binds to a specific DNA consensus sequence to regulate transcription. The DNA recognition sequence depends on the composition of the bZIP dimer with the complex either binding to the preferred region of one of the partners or to a novel bZIP cognate site.

Properties: Dimerization is mediated by the basic leucine-zipper (bZIP) 60-80 amino acid domain, consisting of a highly conserved DNA binding basic region and a more diversified leucine zipper dimerization region. The latter domain adopts an alpha helical structure where leucine, or leucine-like, side chains line up on the same side of the helix and interact with the alpha helix of the leucine zipper of the other family member to enable dimer formation. DNA binding specificity appears to be linked to low-affinity binding sites which guide transcription factors to their cognate target sites.

Gene Ontology: RNA polymerase II transcription regulator complex (GO:0090575); nucleus (GO:0005634); RNA polymerase II transcription regulatory region sequence-specific DNA binding (GO:0000977); DNA-binding transcription factor activity, RNA polymerase II-specific (GO:0000981); regulation of transcription by RNA polymerase II (GO:0006357)